Transport reactions in Neotibicen canicularis
Subsystem of Ankrah2018 - The cost of metabolic interactions in symbioses between insects and bacteria with reduced genomes  cicada symbiosis (BioModels MODEL1806250005), a genome-scale metabolic model of Neotibicen canicularis. It holds 165 reactions.

reaction | equation | compartment | EC | gene rule | PMID
ATP synthase (four protons for one ATP) | ADP [sulcia] + Phosphate [sulcia] + 4 H+ [neotibicen] <=> 3 H+ [sulcia] + H2O [sulcia] + ATP [sulcia] | several | - | - | -
cytochrome c oxidase cbb3 (complex IV) | 8 H+ [sulcia] + 4 Ferrocytochrome c [sulcia] + O2 [sulcia] => 2 H2O [sulcia] + 4 H+ [neotibicen] + 4 Ferricytochrome c [sulcia] | several | - | - | -
oxygen transport via diffusion | O2 [neotibicen] <=> O2 [sulcia] | several | - | - | -
ammonia transport via diffusion | Ammonium [neotibicen] <=> Ammonium [sulcia] | several | - | - | -
H2O transport via diffusion | H2O [sulcia] <=> H2O [neotibicen] | several | - | - | -
CO2 transport via diffusion | CO2 [sulcia] <=> CO2 [neotibicen] | several | - | - | -
iron (II) transport via diffusion | Fe2+ [sulcia] <=> Fe2+ [neotibicen] | several | - | - | -
iron (II) transport via diffusion | Fe2+ [extracellular] <=> Fe2+ [neotibicen] | several | - | - | -
phosphate transport via diffusion | Phosphate [sulcia] <=> Phosphate [neotibicen] | several | - | - | -
Import L-Alanine | L-Alanine [neotibicen] => L-Alanine [sulcia] | several | - | - | -
Import L-Asparagine | L-Asparagine [neotibicen] => L-Asparagine [sulcia] | several | - | - | -
Import L-Cysteine | L-Cysteine [neotibicen] => L-Cysteine [sulcia] | several | - | - | -
Import L-Glutamate | L-Glutamate [neotibicen] => L-Glutamate [sulcia] | several | - | - | -
Import L-Glutamine | L-Glutamine [neotibicen] => L-Glutamine [sulcia] | several | - | - | -
Import Glycine | Glycine [neotibicen] => Glycine [sulcia] | several | - | - | -
Import L-Proline | L-Proline [neotibicen] => L-Proline [sulcia] | several | - | - | -
Import L-Serine | L-Serine [neotibicen] => L-Serine [sulcia] | several | - | - | -
Import L-Tyrosine | L-Tyrosine [neotibicen] => L-Tyrosine [sulcia] | several | - | - | -
Import S-Adenosyl-L-methionine | S-Adenosyl-L-methionine [neotibicen] => S-Adenosyl-L-methionine [sulcia] | several | - | - | -
Import 2-Oxobutanoate | 2-Oxobutanoate [neotibicen] => 2-Oxobutanoate [sulcia] | several | - | - | -
Import dATP | dATP [neotibicen] => dATP [sulcia] | several | - | - | -
Import dCTP | dCTP [neotibicen] => dCTP [sulcia] | several | - | - | -
Import dGTP | dGTP [neotibicen] => dGTP [sulcia] | several | - | - | -
Import dTTP | dTTP [neotibicen] => dTTP [sulcia] | several | - | - | -
Import CTP | CTP [neotibicen] => CTP [sulcia] | several | - | - | -
Import GTP | GTP [neotibicen] => GTP [sulcia] | several | - | - | -
Import UTP | UTP [neotibicen] => UTP [sulcia] | several | - | - | -
Import ADP | ADP [neotibicen] => ADP [sulcia] | several | - | - | -
Import Fructose 6-phosphate | D-Fructose 6-phosphate [neotibicen] => D-Fructose 6-phosphate [sulcia] | several | - | - | -
Import Oxaloacetate | Oxaloacetate [neotibicen] => Oxaloacetate [sulcia] | several | - | - | -
Import Phosphoenolpyruvate | Phosphoenolpyruvate [neotibicen] => Phosphoenolpyruvate [sulcia] | several | - | - | -
Import L-Malate | L-Malate [neotibicen] => L-Malate [sulcia] | several | - | - | -
Import Bicarbonate | Bicarbonate [neotibicen] => Bicarbonate [sulcia] | several | - | - | -
Import Octanoyl-ACP | Octanoyl-ACP (n-C8:0ACP) [neotibicen] => Octanoyl-ACP (n-C8:0ACP) [sulcia] | several | - | - | -
Import Flavin adenine dinucleotide reduced | FADH2 [neotibicen] => FADH2 [sulcia] | several | - | - | -
Import Nicotinamide adenine dinucleotide | NAD+ [neotibicen] => NAD+ [sulcia] | several | - | - | -
Import Nicotinamide adenine dinucleotide phosphate | NADP+ [neotibicen] => NADP+ [sulcia] | several | - | - | -
Import Coenzyme A | CoA [neotibicen] => CoA [sulcia] | several | - | - | -
Export L-Arginine | L-Arginine [sulcia] => L-Arginine [neotibicen] | several | - | - | -
Import L-Arginine | L-Arginine [neotibicen] => L-Arginine [hodgkinia] | several | - | - | -
Export L-Arginine | L-Arginine [neotibicen] => L-Arginine [extracellular] | several | - | - | -
Export L-Isoleucine | L-Isoleucine [sulcia] => L-Isoleucine [neotibicen] | several | - | - | -
Import L-Isoleucine | L-Isoleucine [neotibicen] => L-Isoleucine [hodgkinia] | several | - | - | -
Export L-Isoleucine | L-Isoleucine [neotibicen] => L-Isoleucine [extracellular] | several | - | - | -
Export L-Leucine | L-Leucine [sulcia] => L-Leucine [neotibicen] | several | - | - | -
Import L-Leucine | L-Leucine [neotibicen] => L-Leucine [hodgkinia] | several | - | - | -
Export L-Leucine | L-Leucine [neotibicen] => L-Leucine [extracellular] | several | - | - | -
Export L-Lysine | L-Lysine [sulcia] => L-Lysine [neotibicen] | several | - | - | -
Import L-Lysine | L-Lysine [neotibicen] => L-Lysine [hodgkinia] | several | - | - | -
Export L-Lysine | L-Lysine [neotibicen] => L-Lysine [extracellular] | several | - | - | -
Export L-Phenylalanine | L-Phenylalanine [sulcia] => L-Phenylalanine [neotibicen] | several | - | - | -
Import L-Phenylalanine | L-Phenylalanine [neotibicen] => L-Phenylalanine [hodgkinia] | several | - | - | -
Export L-Phenylalanine | L-Phenylalanine [neotibicen] => L-Phenylalanine [extracellular] | several | - | - | -
Export L-Threonine | L-Threonine [sulcia] => L-Threonine [neotibicen] | several | - | - | -
Import L-Threonine | L-Threonine [neotibicen] => L-Threonine [hodgkinia] | several | - | - | -
Export L-Threonine | L-Threonine [neotibicen] => L-Threonine [extracellular] | several | - | - | -
Export L-Tryptophan | L-Tryptophan [sulcia] => L-Tryptophan [neotibicen] | several | - | - | -
Import L-Tryptophan | L-Tryptophan [neotibicen] => L-Tryptophan [hodgkinia] | several | - | - | -
Export L-Tryptophan | L-Tryptophan [neotibicen] => L-Tryptophan [extracellular] | several | - | - | -
Export L-Valine | L-Valine [sulcia] => L-Valine [neotibicen] | several | - | - | -
Import L-Valine | L-Valine [neotibicen] => L-Valine [hodgkinia] | several | - | - | -
Export L-Valine | L-Valine [neotibicen] => L-Valine [extracellular] | several | - | - | -
Export Succinate | Succinate [sulcia] => Succinate [neotibicen] | several | - | - | -
Export D-Xylulose 5-phosphate | D-Xylulose 5-phosphate [sulcia] => D-Xylulose 5-phosphate [neotibicen] | several | - | - | -
Export Fumarate | Fumarate [sulcia] => Fumarate [neotibicen] | several | - | - | -
Export 3-Phospho-D-glyceroyl phosphate | 3-Phospho-D-glyceroyl phosphate [sulcia] => 3-Phospho-D-glyceroyl phosphate [neotibicen] | several | - | - | -
Export Dihydroxyacetone phosphate | Dihydroxyacetone phosphate [sulcia] => Dihydroxyacetone phosphate [neotibicen] | several | - | - | -
Export Acetate | Acetate [sulcia] => Acetate [neotibicen] | several | - | - | -
Export Acetate | Acetate [neotibicen] => Acetate [extracellular] | several | - | - | -
Export FAD | FAD [sulcia] => FAD [neotibicen] | several | - | - | -
Export AMP | AMP [sulcia] => AMP [neotibicen] | several | - | - | -
Export 5'-Deoxyadenosine | 5-Deoxyadenosine [sulcia] => 5-Deoxyadenosine [neotibicen] | several | - | - | -
Export  5'-Deoxyadenosine | 5-Deoxyadenosine [neotibicen] => 5-Deoxyadenosine [extracellular] | several | - | - | -
Export PPI | Diphosphate [sulcia] => Diphosphate [neotibicen] | several | - | - | -
oxygen transport via diffusion | O2 [neotibicen] <=> O2 [hodgkinia] | several | - | - | -
ammonia transport via diffusion | Ammonium [neotibicen] <=> Ammonium [hodgkinia] | several | - | - | -
H2O transport via diffusion | H2O [neotibicen] <=> H2O [hodgkinia] | several | - | - | -
proton transport via diffusion | H+ [hodgkinia] <=> H+ [neotibicen] | several | - | - | -
CO2 transport via diffusion | CO2 [hodgkinia] <=> CO2 [neotibicen] | several | - | - | -
Import L-Alanine | L-Alanine [neotibicen] => L-Alanine [hodgkinia] | several | - | - | -
Import L-Asparagine | L-Asparagine [neotibicen] => L-Asparagine [hodgkinia] | several | - | - | -
Import L-Aspartate | L-Aspartate [neotibicen] => L-Aspartate [hodgkinia] | several | - | - | -
Import L-Glutamine | L-Glutamine [neotibicen] => L-Glutamine [hodgkinia] | several | - | - | -
Import L-Glutamate | L-Glutamate [neotibicen] => L-Glutamate [hodgkinia] | several | - | - | -
Import Glycine | Glycine [neotibicen] => Glycine [hodgkinia] | several | - | - | -
Import L-Proline | L-Proline [neotibicen] => L-Proline [hodgkinia] | several | - | - | -
Import L-Serine | L-Serine [neotibicen] => L-Serine [hodgkinia] | several | - | - | -
Import L-Tyrosine | L-Tyrosine [neotibicen] => L-Tyrosine [hodgkinia] | several | - | - | -
Import S-Adenosyl-L-methionine | S-Adenosyl-L-methionine [neotibicen] => S-Adenosyl-L-methionine [hodgkinia] | several | - | - | -
Import dATP | dATP [neotibicen] => dATP [hodgkinia] | several | - | - | -
Import dCTP | dCTP [neotibicen] => dCTP [hodgkinia] | several | - | - | -
Import dGTP | dGTP [neotibicen] => dGTP [hodgkinia] | several | - | - | -
Import dTTP | dTTP [neotibicen] => dTTP [hodgkinia] | several | - | - | -
Import CTP | CTP [neotibicen] => CTP [hodgkinia] | several | - | - | -
Import GTP | GTP [neotibicen] => GTP [hodgkinia] | several | - | - | -
Import UTP | UTP [neotibicen] => UTP [hodgkinia] | several | - | - | -
Import Acetyl-CoA | Acetyl-CoA [neotibicen] => Acetyl-CoA [hodgkinia] | several | - | - | -
Import alpha-D-Ribose 5-phosphate | alpha-D-Ribose 5-phosphate [neotibicen] => alpha-D-Ribose 5-phosphate [hodgkinia] | several | - | - | -
Import D-Ribulose 5-phosphate | D-Ribulose 5-phosphate [neotibicen] => D-Ribulose 5-phosphate [hodgkinia] | several | - | - | -
Import 5,10-Methylenetetrahydrofolate | 5,10-Methylenetetrahydrofolate [neotibicen] => 5,10-Methylenetetrahydrofolate [hodgkinia] | several | - | - | -
Import Reduced FMN | Reduced FMN [neotibicen] => Reduced FMN [hodgkinia] | several | - | - | -
Import NADH | NADH [neotibicen] => NADH [hodgkinia] | several | - | - | -
Import NADPH | NADPH [neotibicen] => NADPH [hodgkinia] | several | - | - | -
Import Hydroxymethylbilane | Hydroxymethylbilane [neotibicen] => Hydroxymethylbilane [hodgkinia] | several | - | - | -
Import 3'-Phosphoadenylyl sulfate | 3-Phosphoadenylyl sulfate [neotibicen] => 3-Phosphoadenylyl sulfate [hodgkinia] | several | - | - | -
Import oxidized thioredoxin | Oxidized thioredoxin [hodgkinia] => Oxidized thioredoxin [neotibicen] | several | - | - | -
Export L-Histidine | L-Histidine [hodgkinia] => L-Histidine [neotibicen] | several | - | - | -
Import Histidine | L-Histidine [neotibicen] => L-Histidine [sulcia] | several | - | - | -
Export L-Histidine | L-Histidine [neotibicen] => L-Histidine [extracellular] | several | - | - | -
Export L-Methionine | L-Methionine [hodgkinia] => L-Methionine [neotibicen] | several | - | - | -
Import Methionine | L-Methionine [neotibicen] => L-Methionine [sulcia] | several | - | - | -
Export L-Methioniine | L-Methionine [neotibicen] => L-Methionine [extracellular] | several | - | - | -
Export Reduced FMN | FMN [hodgkinia] => FMN [neotibicen] | several | - | - | -
Export Nicotinate | Nicotinate [hodgkinia] => Nicotinate [neotibicen] | several | - | - | -
Export 5,6,7,8-Tetrahydrofolate | 5,6,7,8-Tetrahydrofolate [hodgkinia] => 5,6,7,8-Tetrahydrofolate [neotibicen] | several | - | - | -
Export Coenzyme A | CoA [hodgkinia] => CoA [neotibicen] | several | - | - | -
Export NADP | NADP+ [hodgkinia] => NADP+ [neotibicen] | several | - | - | -
Export Riboflavin | Riboflavin [hodgkinia] => Riboflavin [neotibicen] | several | - | - | -
Export D-Erythrose 4-phosphate | D-Erythrose 4-phosphate [hodgkinia] => D-Erythrose 4-phosphate [neotibicen] | several | - | - | -
Export Pyruvate | Pyruvate [hodgkinia] => Pyruvate [neotibicen] | several | - | - | -
Export 2-Oxoglutarate | 2-Oxoglutarate [hodgkinia] => 2-Oxoglutarate [neotibicen] | several | - | - | -
Export AMP | AMP [hodgkinia] => AMP [neotibicen] | several | - | - | -
Export GMP | GMP [hodgkinia] => GMP [neotibicen] | several | - | - | -
Export Adenosine 3',5'-bisphosphate | Adenosine 3,5-bisphosphate [hodgkinia] => Adenosine 3,5-bisphosphate [neotibicen] | several | - | - | -
Export Acetate | Acetate [hodgkinia] => Acetate [neotibicen] | several | - | - | -
Export Formate | Formate [hodgkinia] => Formate [neotibicen] | several | - | - | -
Export Formate | Formate [neotibicen] => Formate [extracellular] | several | - | - | -
Export 5-Amino-1-(5-Phospho-D-ribosyl)imidazole-4-carboxamide | 5-Amino-1-(5-Phospho-D-ribosyl)imidazole-4-carboxamide [hodgkinia] => 5-Amino-1-(5-Phospho-D-ribosyl)imidazole-4-carboxamide [neotibicen] | several | - | - | -
Export S-Adenosyl-L-homocysteine | S-Adenosyl-L-homocysteine [hodgkinia] => S-Adenosyl-L-homocysteine [neotibicen] | several | - | - | -
ATP synthase Complex V | Phosphate [neotibicen] + ADP [neotibicen] + 4 H+ [extracellular] <=> 3 H+ [neotibicen] + H2O [neotibicen] + ATP [neotibicen] | several | - | - | -
CO2 transport via diffusion | CO2 [neotibicen] <=> CO2 [extracellular] | several | - | - | -
phosphate transport via diffusion | Phosphate [extracellular] <=> Phosphate [neotibicen] | several | - | - | -
h2o transport via diffusion | H2O [extracellular] <=> H2O [neotibicen] | several | - | - | -
oxygen transport via diffusion | O2 [extracellular] <=> O2 [neotibicen] | several | - | - | -
Import ammonia | Ammonium [extracellular] => Ammonium [neotibicen] | several | - | - | -
Import Sulfate | Sulfate [extracellular] => Sulfate [neotibicen] | several | - | - | -
Import L-Cystathionine | L-Cysteine [extracellular] => L-Cystathionine [neotibicen] | several | - | - | -
Import L-Cystathionine | L-Cystathionine [neotibicen] => L-Cystathionine [hodgkinia] | several | - | - | -
Import Glucose | D-Glucose [extracellular] => D-Glucose [neotibicen] | several | - | - | -
Import Nicotinate D-ribonucleotide | Nicotinate D-ribonucleotide [extracellular] => Nicotinate D-ribonucleotide [neotibicen] | several | - | - | -
Import Nicotinate D-ribonucleotide | Nicotinate D-ribonucleotide [neotibicen] => Nicotinate D-ribonucleotide [hodgkinia] | several | - | - | -
Import Thiamine diphosphate | Thiamine diphosphate [extracellular] => Thiamine diphosphate [neotibicen] | several | - | - | -
Import Thiamine diphosphate | Thiamine diphosphate [neotibicen] => Thiamine diphosphate [sulcia] | several | - | - | -
Import  Dihydropteroate | Dihydropteroate [extracellular] => Dihydropteroate [neotibicen] | several | - | - | -
Import Pyridoxine 5-phosphate | Pyridoxine 5-phosphate [extracellular] => Pyridoxine 5-phosphate [neotibicen] | several | - | - | -
Import (R)-Pantothenate | (R)-Pantothenate [extracellular] => (R)-Pantothenate [neotibicen] | several | - | - | -
Import Co2+ | Co2+ [extracellular] => Co2+ [neotibicen] | several | - | - | -
Import Co2+ | Co2+ [neotibicen] => Co2+ [hodgkinia] | several | - | - | -
Export 5'-deoxyribose | 5-deoxyribose [neotibicen] => 5-deoxyribose [extracellular] | several | - | - | -
Export Glycolaldehyde | Glycolaldehyde [neotibicen] => Glycolaldehyde [extracellular] | several | - | - | -
Export S-Adenosyl-4-methylthio-2-oxobutanoate | S-Adenosyl-4-methylthio-2-oxobutanoate [neotibicen] => S-Adenosyl-4-methylthio-2-oxobutanoate [extracellular] | several | - | - | -
Export Methanol | Methanol [neotibicen] => Methanol [extracellular] | several | - | - | -
Export Inorganic triphosphate | Inorganic triphosphate [neotibicen] => Inorganic triphosphate [extracellular] | several | - | - | -
Export L-Alanine | L-Alanine [neotibicen] => L-Alanine [extracellular] | several | - | - | -
Export L-Asparagine | L-Asparagine [neotibicen] => L-Asparagine [extracellular] | several | - | - | -
Export L-Aspartate | L-Aspartate [neotibicen] => L-Aspartate [extracellular] | several | - | - | -
Export L-Cysteine | L-Cysteine [neotibicen] => L-Cysteine [extracellular] | several | - | - | -
Export L-Glutamate | L-Glutamate [neotibicen] => L-Glutamate [extracellular] | several | - | - | -
Export L-Glutamine | L-Glutamine [neotibicen] => L-Glutamine [extracellular] | several | - | - | -
Export L-Glycine | Glycine [neotibicen] => Glycine [extracellular] | several | - | - | -
Export L-Proline | L-Proline [neotibicen] => L-Proline [extracellular] | several | - | - | -
Export L-Serine | L-Serine [neotibicen] => L-Serine [extracellular] | several | - | - | -
Export L-Tyrosine | L-Tyrosine [neotibicen] => L-Tyrosine [extracellular] | several | - | - | -
cytochrome c oxidase Complex IV | 8 H+ [neotibicen] + O2 [neotibicen] + 4 Ferrocytochrome c [neotibicen] => 2 H2O [neotibicen] + 4 H+ [extracellular] + 4 Ferricytochrome c [neotibicen] | several | - | - | -
ubiquinol-cytochrome c oxidoreductase Complex III | 2 H+ [neotibicen] + Ubiquinol-9 [neotibicen] + 2 Ferricytochrome c [neotibicen] => Ubiquinone-9 [neotibicen] + 4 H+ [extracellular] + 2 Ferrocytochrome c [neotibicen] | several | - | - | -